methylphosphonate degradation II

Organisms with evidence: Escherichia coli str. K-12 substr. MG1655, Eggerthella lenta DSM 2243
Source: MetaCyc
The source copy stores no step order; order and directions below are inferred from shared metabolites.

Identifier: PWY-7399
Pathway class: Methylphosphonate Degradation
Expected taxonomic range: Bacteria

Reaction steps:
1. methylphosphonate + ATP => α-D-ribose-1-methylphosphonate-5-triphosphate + adenine (EC 2.7.8.37; RXN0-6732)
   enzyme: α-D-ribose 1-methylphosphonate 5-triphosphate synthase [Escherichia coli], encoded by phnL (b4096) + phnH (b4100) + phnG (b4101) + phnI (b4099); located in inner membrane (sensu Gram-negative Bacteria), cytosol
2. α-D-ribose-1-methylphosphonate-5-triphosphate + H2O => α-D-ribose-1-methylphosphonate 5-phosphate + diphosphate + H+ (EC 3.6.1.63; RXN0-6733)
   enzyme: α-D-ribose-1-methylphosphonate-5-triphosphate diphosphatase [Escherichia coli], encoded by phnM (b4095); located in cytosol
3. S-adenosyl-L-methionine + α-D-ribose-1-methylphosphonate 5-phosphate + a reduced unknown electron carrier => 5-phospho-α-D-ribose 1,2-cyclic phosphate + methane + 5'-deoxyadenosine + L-methionine + H+ + an oxidized unknown electron carrier (EC 4.7.1.1; RXN0-6734)
   enzyme: carbon-phosphorous lyase [Escherichia coli], encoded by phnJ (b4098); cofactors: a [4Fe-4S] iron-sulfur cluster; activated by dithionite; located in cytosol
4. 5-phospho-α-D-ribose 1,2-cyclic phosphate + H2O => D-ribofuranose 2,5-bisphosphate + H+ (EC 3.1.4.57; RXN-14995)
   enzyme: 5-phospho-α-D-ribose 1,2-cyclic phosphate 1-phsophohydrolase [Eggerthella lenta DSM 2243], encoded by PhnPP (Elen_0235)
5. H2O + D-ribofuranose 2,5-bisphosphate => D-ribofuranose 5-phosphate + phosphate (EC 3.1.4.57; RXN-14996)
   enzyme: D-ribose 2,5-bisphosphate 2-phsophohydrolase [Eggerthella lenta DSM 2243], encoded by PhnPP (Elen_0235)

Genes (7): phnL, phnH, phnG, phnI, phnM, phnJ, PhnPP
